Organism: Homo sapiens (Human)

Member: TNF receptor-associated factor 6, gene TRAF6, UniProt Q9Y4K3, EC 2.3.2.27
  S-ubiquitinyl-[E2 ubiquitin-conjugating enzyme]-L-cysteine + [acceptor protein]-L-lysine = [E2 ubiquitin-conjugating enzyme]-L-cysteine + N(6)-ubiquitinyl-[acceptor protein]-L-lysine. PMID:17135271, PMID:19713527, PMID:23514740, PMID:27746020, PMID:34490261
  Location: Cytoplasm. Cytoplasm, cell cortex. Nucleus. Lipid droplet
  Evidence for the pathway: experimental (PMID:23514740, PMID:27746020)
Member: E3 ubiquitin-protein ligase TRAF7, gene TRAF7, UniProt Q6Q0C0, EC 2.3.2.-, 2.3.2.27
  S-ubiquitinyl-[E2 ubiquitin-conjugating enzyme]-L-cysteine + [acceptor protein]-L-lysine = [E2 ubiquitin-conjugating enzyme]-L-cysteine + N(6)-ubiquitinyl-[acceptor protein]-L-lysine. PMID:37086853
  Location: Cytoplasmic vesicle. Cytoplasm. Nucleus
  Function: E3 ubiquitin and SUMO-protein ligase that plays a role in different biological processes such as innate immunity, inflammation or apoptosis (PubMed:15001576, PubMed:37086853). Potentiates MAP3K3-mediated activation of JUN/AP1 and DDIT3 transcriptional regulators (PubMed:14743216). Negatively regulates MYB transcriptional activity by sequestering it to the cytosol via SUMOylation (By similarity). Plays a role in the phosphorylation of MAPK1 and/or MAPK3, probably via its interaction with MAP3K3. Negatively regulates RLR-mediated innate immunity by promoting 'Lys-48'-linked ubiquitination of TBK1 through its RING domain to inhibit the cellular antiviral response (PubMed:37086853). Promotes 'Lys-29'-linked polyubiquitination of NEMO/IKBKG and RELA leading to targeting these two proteins to lysosomal degradative pathways, reducing the transcriptional activity of NF-kappa-B (PubMed:21518757).
Member: E3 ubiquitin-protein ligase TRAIP, gene TRAIP, UniProt Q9BWF2, EC 2.3.2.27
  S-ubiquitinyl-[E2 ubiquitin-conjugating enzyme]-L-cysteine + [acceptor protein]-L-lysine = [E2 ubiquitin-conjugating enzyme]-L-cysteine + N(6)-ubiquitinyl-[acceptor protein]-L-lysine. PMID:17544371, PMID:22945920
  Location: Nucleus, nucleoplasm. Nucleus, nucleolus. Chromosome. Cytoplasm. Cytoplasm, perinuclear region
  Function: E3 ubiquitin ligase required to protect genome stability in response to replication stress (PubMed:25335891, PubMed:26595769, PubMed:26711499, PubMed:26781088, PubMed:27462463, PubMed:31545170). Acts as a key regulator of interstrand cross-link repair, which takes place when both strands of duplex DNA are covalently tethered together, thereby blocking replication and transcription (By similarity). Controls the choice between the two pathways of replication-coupled interstrand-cross-link repair by mediating ubiquitination of MCM7 subunit of the CMG helicase complex (By similarity). Short ubiquitin chains on MCM7 promote recruitment of DNA glycosylase NEIL3 (By similarity). If the interstrand cross-link cannot be cleaved by NEIL3, the ubiquitin chains continue to grow on MCM7, promoting the unloading of the CMG helicase complex by the VCP/p97 ATPase, enabling the Fanconi anemia DNA repair pathway (By similarity). Only catalyzes ubiquitination of MCM7 when forks converge (By similarity). Also involved in the repair of covalent DNA-protein cross-links (DPCs) during DNA synthesis: promotes ubiquitination of DPCs, leading to their degradation by the proteasome (By similarity). Has also been proposed to play a role in promoting translesion synthesis by mediating the assembly of 'Lys-63'-linked poly-ubiquitin chains on the Y-family polymerase POLN in order to facilitate bypass of DNA lesions and preserve genomic integrity (PubMed:24553286). The function in translesion synthesis is however controversial (PubMed:26595769). Acts as a regulator of the spindle assembly checkpoint (PubMed:25335891). Also acts as a negative regulator of innate immune signaling by inhibiting activation of NF-kappa-B mediated by TNF (PubMed:22945920). Negatively regulates TLR3/4- and RIG-I-mediated IRF3 activation and subsequent IFNB1 production and cellular antiviral response by promoting 'Lys-48'-linked polyubiquitination of TNK1 leading to its proteasomal degradation (PubMed:22945920).
  Evidence for the pathway: experimental (PMID:17544371, PMID:22945920)
Member: E3 ubiquitin-protein ligase TRIM10, gene TRIM10, UniProt Q9UDY6, EC 2.3.2.27
  S-ubiquitinyl-[E2 ubiquitin-conjugating enzyme]-L-cysteine + [acceptor protein]-L-lysine = [E2 ubiquitin-conjugating enzyme]-L-cysteine + N(6)-ubiquitinyl-[acceptor protein]-L-lysine. PMID:36972172, PMID:40821731
  Location: Cytoplasm
  Evidence for the pathway: experimental (PMID:36972172, PMID:40821731)
Member: E3 ubiquitin-protein ligase TRIM11, gene TRIM11, UniProt Q96F44, EC 2.3.2.27
  S-ubiquitinyl-[E2 ubiquitin-conjugating enzyme]-L-cysteine + [acceptor protein]-L-lysine = [E2 ubiquitin-conjugating enzyme]-L-cysteine + N(6)-ubiquitinyl-[acceptor protein]-L-lysine. PMID:16904669, PMID:27498865
  Location: Cytoplasm. Nucleus
  Evidence for the pathway: experimental (PMID:16904669, PMID:27498865)
Member: E3 ubiquitin-protein ligase TRIM13, gene TRIM13, UniProt O60858, EC 2.3.2.27
  S-ubiquitinyl-[E2 ubiquitin-conjugating enzyme]-L-cysteine + [acceptor protein]-L-lysine = [E2 ubiquitin-conjugating enzyme]-L-cysteine + N(6)-ubiquitinyl-[acceptor protein]-L-lysine.
  Location: Endoplasmic reticulum membrane; Single-pass membrane protein
Member: E3 ubiquitin-protein ligase TRIM17, gene TRIM17, UniProt Q9Y577, EC 2.3.2.27
  S-ubiquitinyl-[E2 ubiquitin-conjugating enzyme]-L-cysteine + [acceptor protein]-L-lysine = [E2 ubiquitin-conjugating enzyme]-L-cysteine + N(6)-ubiquitinyl-[acceptor protein]-L-lysine.
  Location: Cytoplasm. Lysosome
  Function: E3 ubiquitin ligase that plays important roles in the regulation of neuronal apoptosis, selective autophagy or cell proliferation (PubMed:19358823, PubMed:22023800, PubMed:27562068). Stimulates the degradation of kinetochore ZW10 interacting protein ZWINT in a proteasome-dependent manner, leading to negative regulation of cell proliferation (PubMed:22023800). Inhibits autophagic degradation of diverse known targets while contributing to autophagy of midbodies. Autophagy-inhibitory activity involves MCL1, which TRIM17 assembles into complexes with the key autophagy regulator BECN1 (PubMed:27562068). Controls neuronal apoptosis by mediating ubiquitination and degradation of MCL1 to initiate neuronal death. In addition, regulates NFAT transcription factors NFATC3 and NFATC4 activities by preventing their nuclear localization, thus inhibiting their transcriptional activities. Decreases TRIM41-mediated degradation of ZSCAN2 thereby stimulating alpha-synuclein/SNCA transcription in neuronal cells (By similarity). Prevents the E3 ubiquitin-ligase activity of TRIM28 and its interaction with anti-apoptotic BCL2A1, blocking TRIM28 from ubiquitinating BCL2A1 (PubMed:19358823).
Member: Tripartite motif-containing protein 2, gene TRIM2, UniProt Q9C040, EC 2.3.2.27
  S-ubiquitinyl-[E2 ubiquitin-conjugating enzyme]-L-cysteine + [acceptor protein]-L-lysine = [E2 ubiquitin-conjugating enzyme]-L-cysteine + N(6)-ubiquitinyl-[acceptor protein]-L-lysine. PMID:36481767
  Location: Cytoplasm
Member: E3 ubiquitin-protein ligase TRIM21, gene TRIM21, UniProt P19474, EC 2.3.2.27
  S-ubiquitinyl-[E2 ubiquitin-conjugating enzyme]-L-cysteine + [acceptor protein]-L-lysine = [E2 ubiquitin-conjugating enzyme]-L-cysteine + N(6)-ubiquitinyl-[acceptor protein]-L-lysine. PMID:36359729, PMID:36426955, PMID:36692217
  Location: Cytoplasm. Cytoplasmic vesicle, autophagosome. Nucleus. Cytoplasm, P-body. Cytoplasm, Stress granule
  Function: E3 ubiquitin-protein ligase whose activity is dependent on E2 enzymes, UBE2D1, UBE2D2, UBE2E1 and UBE2E2 (PubMed:16297862, PubMed:16316627, PubMed:16472766, PubMed:16880511, PubMed:18022694, PubMed:18361920, PubMed:18641315, PubMed:18845142, PubMed:19675099, PubMed:26347139). Forms a ubiquitin ligase complex in cooperation with the E2 UBE2D2 that is used not only for the ubiquitination of USP4 and IKBKB but also for its self-ubiquitination (PubMed:16880511, PubMed:19675099). Component of cullin-RING-based SCF (SKP1-CUL1-F-box protein) E3 ubiquitin-protein ligase complexes such as SCF(SKP2)-like complexes (PubMed:16880511). A TRIM21-containing SCF(SKP2)-like complex is shown to mediate ubiquitination of CDKN1B ('Thr-187' phosphorylated-form), thereby promoting its degradation by the proteasome (PubMed:16880511). Monoubiquitinates IKBKB that will negatively regulates Tax-induced NF-kappa-B signaling (PubMed:19675099). Negatively regulates IFN-beta production post-pathogen recognition by catalyzing polyubiquitin-mediated degradation of IRF3 (PubMed:18641315). Mediates the ubiquitin-mediated proteasomal degradation of IgG1 heavy chain, which is linked to the VCP-mediated ER-associated degradation (ERAD) pathway (PubMed:18022694). Promotes IRF8 ubiquitination, which enhanced the ability of IRF8 to stimulate cytokine genes transcription in macrophages (By similarity). Plays a role in the regulation of the cell cycle progression (PubMed:16880511). Enhances the decapping activity of DCP2 (PubMed:18361920). Exists as a ribonucleoprotein particle present in all mammalian cells studied and composed of a single polypeptide and one of four small RNA molecules (PubMed:1985094, PubMed:8666824). At least two isoforms are present in nucleated and red blood cells, and tissue specific differences in RO/SSA proteins have been identified (PubMed:8666824). The common feature of these proteins is their ability to bind HY RNAs.2 (PubMed:8666824). Involved in the regulation of innate immunity and the inflammatory response in response to IFNG/IFN-gamma (PubMed:26347139). Organizes autophagic machinery by serving as a platform for the assembly of ULK1, Beclin 1/BECN1 and ATG8 family members and recognizes specific autophagy targets, thus coordinating target recognition with assembly of the autophagic apparatus and initiation of autophagy (PubMed:26347139). Also regulates autophagy through FIP200/RB1CC1 ubiquitination and subsequent decreased protein stability (PubMed:36359729). Represses the innate antiviral response by facilitating the formation of the NMI-IFI35 complex through 'Lys-63'-linked ubiquitination of NMI (PubMed:26342464). During viral infection, promotes cell pyroptosis by mediating 'Lys-6'-linked ubiquitination of ISG12a/IFI27, facilitating its translocation into the mitochondria and subsequent CASP3 activation (PubMed:36426955). When up-regulated through the IFN/JAK/STAT signaling pathway, promotes 'Lys-27'-linked ubiquitination of MAVS, leading to the recruitment of TBK1 and up-regulation of innate immunity (PubMed:29743353). Mediates 'Lys-63'-linked polyubiquitination of G3BP1 in response to heat shock, leading to stress granule disassembly (PubMed:36692217).
  Evidence for the pathway: experimental (PMID:36359729, PMID:36426955, PMID:36692217)
Member: E3 ubiquitin-protein ligase TRIM22, gene TRIM22, UniProt Q8IYM9, EC 2.3.2.27
  S-ubiquitinyl-[E2 ubiquitin-conjugating enzyme]-L-cysteine + [acceptor protein]-L-lysine = [E2 ubiquitin-conjugating enzyme]-L-cysteine + N(6)-ubiquitinyl-[acceptor protein]-L-lysine. PMID:18656448, PMID:25683609
  Location: Cytoplasm. Nucleus. Nucleus speckle. Nucleus, Cajal body
Member: E3 ubiquitin-protein ligase TRIM23, gene TRIM23, UniProt P36406, EC 2.3.2.27
  S-ubiquitinyl-[E2 ubiquitin-conjugating enzyme]-L-cysteine + [acceptor protein]-L-lysine = [E2 ubiquitin-conjugating enzyme]-L-cysteine + N(6)-ubiquitinyl-[acceptor protein]-L-lysine. PMID:38769438
  Location: Cytoplasm. Endomembrane system. Golgi apparatus membrane. Lysosome membrane. Cytoplasm, P-body
  Function: E3 ubiquitin ligase that harbors GTPase activity encoded by the C-terminal ARF domain. Plays an essential role in autophagy activation during viral infection (PubMed:31189704, PubMed:40360474). Mechanistically, activates TANK-binding kinase 1/TBK1 by facilitating its dimerization and ability to phosphorylate the selective autophagy receptor SQSTM1 (PubMed:28871090, PubMed:31189704). In order to achieve this function, TRIM23 mediates 'Lys-27'-linked auto-ubiquitination of its ADP-ribosylation factor (ARF) domain to induce its GTPase activity and its recruitment to autophagosomes (PubMed:28871090). Catalyzes 'Lys-63'-linked polyubiquitination of HAX1 that triggers its liquid-liquid phase separation (LLPS) and contributes to P-bodies assembly induced by energy stress (PubMed:38769438).
  Function: (Microbial infection) Mediates TRAF6 auto-ubiquitination in the presence of human cytomegalovirus protein UL144, resulting in the virally controlled activation of NF-kappa-B stimulation at early times of HCMV infection.
  Evidence for the pathway: experimental (PMID:38769438)
Member: Transcription intermediary factor 1-alpha, gene TRIM24, UniProt O15164, EC 2.3.2.27
  S-ubiquitinyl-[E2 ubiquitin-conjugating enzyme]-L-cysteine + [acceptor protein]-L-lysine = [E2 ubiquitin-conjugating enzyme]-L-cysteine + N(6)-ubiquitinyl-[acceptor protein]-L-lysine. PMID:24820418, PMID:32324863
  Location: Nucleus. Cytoplasm. Mitochondrion
  Function: Transcriptional coactivator that interacts with numerous nuclear receptors and coactivators and modulates the transcription of target genes. Interacts with chromatin depending on histone H3 modifications, having the highest affinity for histone H3 that is both unmodified at 'Lys-4' (H3K4me0) and acetylated at 'Lys-23' (H3K23ac). Has E3 protein-ubiquitin ligase activity. During the DNA damage response, participates in an autoregulatory feedback loop with TP53. Early in response to DNA damage, ATM kinase phosphorylates TRIM24 leading to its ubiquitination and degradation. After sufficient DNA repair has occurred, TP53 activates TRIM24 transcription, ultimately leading to TRIM24-mediated TP53 ubiquitination and degradation (PubMed:24820418). Plays a role in the regulation of cell proliferation and apoptosis, at least in part via its effects on p53/TP53 levels. Up-regulates ligand-dependent transcription activation by AR, GCR/NR3C1, thyroid hormone receptor (TR) and ESR1. Modulates transcription activation by retinoic acid (RA) receptors, including RARA. Plays a role in regulating retinoic acid-dependent proliferation of hepatocytes (By similarity). Also participates in innate immunity by mediating the specific 'Lys-63'-linked ubiquitination of TRAF3 leading to activation of downstream signal transduction of the type I IFN pathway (PubMed:32324863). Additionally, negatively regulates NLRP3/CASP1/IL-1beta-mediated pyroptosis and cell migration probably by ubiquitinating NLRP3 (PubMed:33724611).
Member: E3 ubiquitin/ISG15 ligase TRIM25, gene TRIM25, UniProt Q14258, EC 6.3.2.n3, 2.3.2.27
  S-ubiquitinyl-[E2 ubiquitin-conjugating enzyme]-L-cysteine + [acceptor protein]-L-lysine = [E2 ubiquitin-conjugating enzyme]-L-cysteine + N(6)-ubiquitinyl-[acceptor protein]-L-lysine. PMID:17392790, PMID:27425606, PMID:28202764, PMID:36067236, PMID:40542578
  ATP + [ISG15] + [protein]-lysine = AMP + diphosphate + [protein]-N-ISGyllysine. PMID:16352599
  Regulation: RING domain dimerization is required for catalysis, TRIM25-mediated RIG-I ubiquitination, interferon induction, and antiviral activity.
  Location: Cytoplasm. Cytoplasm, Stress granule. Nucleus
Member: Zinc finger protein RFP, gene TRIM27, UniProt P14373, EC 2.3.2.27
  S-ubiquitinyl-[E2 ubiquitin-conjugating enzyme]-L-cysteine + [acceptor protein]-L-lysine = [E2 ubiquitin-conjugating enzyme]-L-cysteine + N(6)-ubiquitinyl-[acceptor protein]-L-lysine. PMID:22829933, PMID:24144979, PMID:26358190, PMID:35670107
  Location: Nucleus. Cytoplasm. Nucleus, PML body. Early endosome. Mitochondrion
  Function: E3 ubiquitin-protein ligase that mediates ubiquitination of various substrates and thereby plays a role in diffent processes including proliferation, innate immunity, apoptosis, immune response or autophagy (PubMed:22829933, PubMed:24144979, PubMed:29688809, PubMed:36111389). Ubiquitinates PIK3C2B and inhibits its activity by mediating the formation of 'Lys-48'-linked polyubiquitin chains; the function inhibits CD4 T-cell activation. Acts as a regulator of retrograde transport: together with MAGEL2, mediates the formation of 'Lys-63'-linked polyubiquitin chains at 'Lys-220' of WASHC1, leading to promote endosomal F-actin assembly (PubMed:23452853). Has a transcriptional repressor activity by cooperating with EPC1. Induces apoptosis by activating Jun N-terminal kinase and p38 kinase and also increases caspase-3-like activity independently of mitochondrial events. May function in male germ cell development. Has DNA-binding activity and preferentially bound to double-stranded DNA. Forms a complex with and ubiquitinates the ubiquitin-specific protease USP7, which in turn deubiquitinates RIPK1 resulting in the positive regulation of TNF-induced apoptosis (PubMed:24144979). In addition, acts with USP7 or PTPN11 as an inhibitor of the antiviral signaling pathway by promoting kinase TBK1 ubiquitination and degradation (PubMed:26358190, PubMed:29688809). Acts as a negative regulator of NOD2 signaling by mediating ubiquitination of NOD2, promoting its degradation by the proteasome (PubMed:22829933). Alternatively, facilitates mitophagy via stabilization of active TBK1 (PubMed:36111389). Negatively regulates autophagy flux under basal conditions by directly polyubiquitinating ULK1 (PubMed:35670107). During starvation-induced autophagy, catalyzes non-degradative ubiquitination of the kinase STK38L promoting its activation and phosphorylation of ULK1 leading to its ubiquitination and degradation to restrain the amplitude and duration of autophagy (PubMed:35670107).
  Function: (Microbial infection) Positively regulates hepatitis C virus replication by suppressing type I IFN response during infection.
  Evidence for the pathway: experimental (PMID:22128329, PMID:22829933, PMID:26358190, PMID:35670107)
Member: Transcription intermediary factor 1-beta, gene TRIM28, UniProt Q13263, EC 2.3.2.27
  S-ubiquitinyl-[E2 ubiquitin-conjugating enzyme]-L-cysteine + [acceptor protein]-L-lysine = [E2 ubiquitin-conjugating enzyme]-L-cysteine + N(6)-ubiquitinyl-[acceptor protein]-L-lysine. PMID:38495890
  Location: Nucleus
Member: E3 ubiquitin-protein ligase TRIM31, gene TRIM31, UniProt Q9BZY9, EC 2.3.2.27
  S-ubiquitinyl-[E2 ubiquitin-conjugating enzyme]-L-cysteine + [acceptor protein]-L-lysine = [E2 ubiquitin-conjugating enzyme]-L-cysteine + N(6)-ubiquitinyl-[acceptor protein]-L-lysine. PMID:18773414, PMID:27929086
  Location: Cytoplasm. Mitochondrion
  Evidence for the pathway: experimental (PMID:18773414, PMID:27929086)
Member: E3 ubiquitin-protein ligase TRIM32, gene TRIM32, UniProt Q13049, EC 2.3.2.27
  S-ubiquitinyl-[E2 ubiquitin-conjugating enzyme]-L-cysteine + [acceptor protein]-L-lysine = [E2 ubiquitin-conjugating enzyme]-L-cysteine + N(6)-ubiquitinyl-[acceptor protein]-L-lysine. PMID:19349376, PMID:21628460, PMID:22745133, PMID:31123703, PMID:37943659, PMID:40793792
  Location: Cytoplasm. Mitochondrion. Endoplasmic reticulum
  Function: E3 ubiquitin ligase that plays a role in various biological processes including neural stem cell differentiation, innate immunity, inflammatory resonse and autophagy (PubMed:19349376, PubMed:31123703, PubMed:40793792). Plays a role in virus-triggered induction of IFN-beta and TNF by mediating the ubiquitination of STING1. Mechanistically, targets STING1 for 'Lys-63'-linked ubiquitination which promotes the interaction of STING1 with TBK1 (PubMed:22745133). Regulates bacterial clearance and promotes autophagy in Mycobacterium tuberculosis-infected macrophages (PubMed:37543647). Negatively regulates TLR3/4-mediated innate immune and inflammatory response by triggering the autophagic degradation of TICAM1 in an E3 activity-independent manner (PubMed:28898289). Plays an essential role in oxidative stress induced cell death by inducing loss of transmembrane potential and enhancing mitochondrial reactive oxygen species (ROS) production during oxidative stress conditions (PubMed:32918979). Ubiquitinates XIAP and targets it for proteasomal degradation (PubMed:21628460). Ubiquitinates DTNBP1 (dysbindin) and promotes its degradation (PubMed:19349376). May ubiquitinate BBS2 (PubMed:22500027). Ubiquitinates PIAS4/PIASY and promotes its degradation in keratinocytes treated with UVB and TNF (By similarity). Also acts as a regulator of autophagy by mediating formation of unanchored 'Lys-63'-linked polyubiquitin chains that activate ULK1: interaction with AMBRA1 is required for ULK1 activation (PubMed:31123703). Positively regulates dendritic branching by promoting ubiquitination and subsequent degradation of the epigenetic factor CDYL (PubMed:34888944). Under metabolic stress and phosphorylation by CHK2, mediates 'Lys-63'-linked ubiquitination of ATG7 at 'Lys-45' to initiate autophagy (PubMed:37943659).
  Function: (Microbial infection) May play a significant role in mediating the biological activity of the HIV-1 Tat protein in vivo (PubMed:7778269). Binds specifically to the activation domain of HIV-1 Tat and can also interact with the HIV-2 and EIAV Tat proteins in vivo (PubMed:7778269).
  Evidence for the pathway: experimental (PMID:19349376, PMID:31123703, PMID:37943659)
Member: E3 ubiquitin-protein ligase TRIM33, gene TRIM33, UniProt Q9UPN9, EC 2.3.2.27
  S-ubiquitinyl-[E2 ubiquitin-conjugating enzyme]-L-cysteine + [acceptor protein]-L-lysine = [E2 ubiquitin-conjugating enzyme]-L-cysteine + N(6)-ubiquitinyl-[acceptor protein]-L-lysine.
  Location: Nucleus
Member: E3 ubiquitin-protein ligase TRIM34, gene TRIM34, UniProt Q9BYJ4, EC 2.3.2.27
  S-ubiquitinyl-[E2 ubiquitin-conjugating enzyme]-L-cysteine + [acceptor protein]-L-lysine = [E2 ubiquitin-conjugating enzyme]-L-cysteine + N(6)-ubiquitinyl-[acceptor protein]-L-lysine. PMID:35065966
  Location: Cytoplasm. Mitochondrion
  Function: Functions as antiviral protein and contributes to the defense against retroviral infections (PubMed:17156811, PubMed:32282853). Acts as a capsid-specific restriction factor with the help of TRIM5 and prevents infection from non-host-adapted retroviruses (PubMed:32282853). During influenza A virus infection, promotes programmed cell death by targeting ZBP1 for 'Lys-63'-linked polyubiquitination (PubMed:35065966). In turn, promotes ZBP1 recruitment of RIPK3 to mediate virus-induced programmed necrosis (PubMed:35065966). Negatively regulates the function of mitochondria by enhancing mitochondrial depolarization leading to cytochrome c release and mitochondria-dependent apoptosis (PubMed:31956709). Also promotes the formation of multinucleated giant cells by means of cell fusion and phagocytosis in epithelial cells (PubMed:31487507).
Member: E3 ubiquitin-protein ligase TRIM35, gene TRIM35, UniProt Q9UPQ4, EC 2.3.2.27
  S-ubiquitinyl-[E2 ubiquitin-conjugating enzyme]-L-cysteine + [acceptor protein]-L-lysine = [E2 ubiquitin-conjugating enzyme]-L-cysteine + N(6)-ubiquitinyl-[acceptor protein]-L-lysine.
  Location: Cytoplasm. Nucleus
  Function: E3 ubiquitin-protein ligase that participates in multiple biological processes including cell death, glucose metabolism, and in particular, the innate immune response. Mediates 'Lys-63'-linked polyubiquitination of TRAF3 thereby promoting type I interferon production via RIG-I signaling pathway (PubMed:32562145). Can also catalyze 'Lys-48'-linked polyubiquitination and proteasomal degradation of viral proteins such as influenza virus PB2 (PubMed:32562145). Acts as a negative feedback regulator of TLR7- and TLR9-triggered signaling. Mechanistically, promotes the 'Lys-48'-linked ubiquitination of IRF7 and induces its degradation via a proteasome-dependent pathway (PubMed:25907537). Reduces FGFR1-dependent tyrosine phosphorylation of PKM, inhibiting PKM-dependent lactate production, glucose metabolism, and cell growth (PubMed:25263439).
Member: E3 ubiquitin-protein ligase TRIM37, gene TRIM37, UniProt O94972, EC 2.3.2.27
  S-ubiquitinyl-[E2 ubiquitin-conjugating enzyme]-L-cysteine + [acceptor protein]-L-lysine = [E2 ubiquitin-conjugating enzyme]-L-cysteine + N(6)-ubiquitinyl-[acceptor protein]-L-lysine. PMID:15885686, PMID:28724525
  Location: Chromosome. Cytoplasm, perinuclear region. Peroxisome membrane; Peripheral membrane protein
  Evidence for the pathway: experimental (PMID:15885686, PMID:25470042, PMID:28724525)
Member: E3 ubiquitin-protein ligase TRIM38, gene TRIM38, UniProt O00635, EC 2.3.2.27
  S-ubiquitinyl-[E2 ubiquitin-conjugating enzyme]-L-cysteine + [acceptor protein]-L-lysine = [E2 ubiquitin-conjugating enzyme]-L-cysteine + N(6)-ubiquitinyl-[acceptor protein]-L-lysine. PMID:23056470
  Location: Cytoplasm
  Function: E3 ubiquitin-protein and E3 SUMO-protein ligase that acts as a regulator of innate immunity (PubMed:23056470). Acts as a negative regulator of type I interferon IFN-beta production by catalyzing 'Lys-48'-linked polyubiquitination of AZI2/NAP1, leading to its degradation (By similarity). Mediates 'Lys-48'-linked polyubiquitination and proteasomal degradation of the critical TLR adapter TICAM1, inhibiting TLR3-mediated type I interferon signaling (PubMed:23056470). Acts as positive regulator of the cGAS-STING pathway by acting as a E3 SUMO-protein ligase: mediates sumoylation of CGAS and STING, preventing their degradation and thereby activating the innate immune response to DNA virus (By similarity). Also acts as a negative regulator of NF-kappa-B signaling independently of its E3 protein ligase activity by promoting lysosome-dependent degradation of TAB2 and TAB3 adapters (PubMed:24434549).
  Evidence for the pathway: experimental (PMID:23056470)
Member: E3 ubiquitin-protein ligase TRIM39, gene TRIM39, UniProt Q9HCM9, EC 2.3.2.27
  S-ubiquitinyl-[E2 ubiquitin-conjugating enzyme]-L-cysteine + [acceptor protein]-L-lysine = [E2 ubiquitin-conjugating enzyme]-L-cysteine + N(6)-ubiquitinyl-[acceptor protein]-L-lysine.
  Location: [Isoform 1]: Cytoplasm, cytosol. Mitochondrion. Nucleus. [Isoform 2]: Nucleus
Member: E3 ubiquitin-protein ligase TRIM4, gene TRIM4, UniProt Q9C037, EC 2.3.2.27
  S-ubiquitinyl-[E2 ubiquitin-conjugating enzyme]-L-cysteine + [acceptor protein]-L-lysine = [E2 ubiquitin-conjugating enzyme]-L-cysteine + N(6)-ubiquitinyl-[acceptor protein]-L-lysine.
  Location: Cytoplasm
Member: E3 ubiquitin-protein ligase TRIM41, gene TRIM41, UniProt Q8WV44, EC 2.3.2.27
  S-ubiquitinyl-[E2 ubiquitin-conjugating enzyme]-L-cysteine + [acceptor protein]-L-lysine = [E2 ubiquitin-conjugating enzyme]-L-cysteine + N(6)-ubiquitinyl-[acceptor protein]-L-lysine. PMID:29760876, PMID:29899090, PMID:31979016
  Location: Cytoplasm. Nucleus
  Evidence for the pathway: experimental (PMID:29760876, PMID:29899090, PMID:31979016)
Member: E3 ubiquitin-protein ligase TRIM47, gene TRIM47, UniProt Q96LD4, EC 2.3.2.27
  S-ubiquitinyl-[E2 ubiquitin-conjugating enzyme]-L-cysteine + [acceptor protein]-L-lysine = [E2 ubiquitin-conjugating enzyme]-L-cysteine + N(6)-ubiquitinyl-[acceptor protein]-L-lysine. PMID:29291351
  Location: Cytoplasm. Nucleus
  Evidence for the pathway: experimental (PMID:29291351)
Member: Tripartite motif-containing protein 5, gene TRIM5, UniProt Q9C035, EC 2.3.2.27
  S-ubiquitinyl-[E2 ubiquitin-conjugating enzyme]-L-cysteine + [acceptor protein]-L-lysine = [E2 ubiquitin-conjugating enzyme]-L-cysteine + N(6)-ubiquitinyl-[acceptor protein]-L-lysine.
  Location: Cytoplasm. Nucleus
  Function: Capsid-specific restriction factor that prevents infection from non-host-adapted retroviruses. Blocks viral replication early in the life cycle, after viral entry but before reverse transcription. In addition to acting as a capsid-specific restriction factor, also acts as a pattern recognition receptor that activates innate immune signaling in response to the retroviral capsid lattice. Binding to the viral capsid triggers its E3 ubiquitin ligase activity, and in concert with the heterodimeric ubiquitin conjugating enzyme complex UBE2V1-UBE2N (also known as UBC13-UEV1A complex) generates 'Lys-63'-linked polyubiquitin chains, which in turn are catalysts in the autophosphorylation of the MAP3K7/TAK1 complex (includes TAK1, TAB2, and TAB3). Activation of the MAP3K7/TAK1 complex by autophosphorylation results in the induction and expression of NF-kappa-B and MAPK-responsive inflammatory genes, thereby leading to an innate immune response in the infected cell. Restricts infection by N-tropic murine leukemia virus (N-MLV), equine infectious anemia virus (EIAV), simian immunodeficiency virus of macaques (SIVmac), feline immunodeficiency virus (FIV), and bovine immunodeficiency virus (BIV) (PubMed:17156811). Plays a role in regulating autophagy through activation of autophagy regulator BECN1 by causing its dissociation from its inhibitors BCL2 and TAB2 (PubMed:25127057). Also plays a role in autophagy by acting as a selective autophagy receptor which recognizes and targets HIV-1 capsid protein p24 for autophagic destruction (PubMed:25127057).
Member: E3 ubiquitin-protein ligase TRIM52, gene TRIM52, UniProt Q96A61, EC 2.3.2.27
  S-ubiquitinyl-[E2 ubiquitin-conjugating enzyme]-L-cysteine + [acceptor protein]-L-lysine = [E2 ubiquitin-conjugating enzyme]-L-cysteine + N(6)-ubiquitinyl-[acceptor protein]-L-lysine. PMID:27667714
  Location: Cytoplasm. Cytoplasm, cytosol. Nucleus
Member: E3 ubiquitin-protein ligase TRIM56, gene TRIM56, UniProt Q9BRZ2, EC 2.3.2.27
  S-ubiquitinyl-[E2 ubiquitin-conjugating enzyme]-L-cysteine + [acceptor protein]-L-lysine = [E2 ubiquitin-conjugating enzyme]-L-cysteine + N(6)-ubiquitinyl-[acceptor protein]-L-lysine. PMID:21289118
  Location: Cytoplasm
  Function: E3 ubiquitin-protein ligase that plays a key role in innate antiviral immunity by mediating ubiquitination of CGAS and STING1 (PubMed:21289118, PubMed:29426904). In response to pathogen- and host-derived double-stranded DNA (dsDNA), targets STING1 to 'Lys-63'-linked ubiquitination, thereby promoting its homodimerization, a step required for the production of type I interferon IFN-beta (By similarity). Also mediate monoubiquitination of CGAS, thereby promoting CGAS oligomerization and subsequent activation (PubMed:29426904). Promotes also TNFalpha-induced NF-kappa-B signaling by mediating 'Lys-63'-linked ubiquitination TAK1, leading to enhanced interaction between TAK1 and CHUK/IKKalpha (PubMed:35952808). Independently of its E3 ubiquitin ligase activity, positive regulator of TLR3 signaling. Potentiates extracellular double stranded RNA (dsRNA)-induced expression of IFNB1 and interferon-stimulated genes ISG15, IFIT1/ISG56, CXCL10, OASL and CCL5/RANTES (PubMed:22948160). Promotes establishment of an antiviral state by TLR3 ligand and TLR3-mediated chemokine induction following infection by hepatitis C virus (PubMed:22948160). Acts as a restriction factor of Zika virus through direct interaction with the viral RNA via its C-terminal region (PubMed:31251739).
  Evidence for the pathway: experimental (PMID:21289118, PMID:29426904)
Member: E3 ubiquitin-protein ligase TRIM58, gene TRIM58, UniProt Q8NG06, EC 2.3.2.27
  S-ubiquitinyl-[E2 ubiquitin-conjugating enzyme]-L-cysteine + [acceptor protein]-L-lysine = [E2 ubiquitin-conjugating enzyme]-L-cysteine + N(6)-ubiquitinyl-[acceptor protein]-L-lysine.
  Evidence for the pathway: experimental (PMID:25241935)
Member: Tripartite motif-containing protein 59, gene TRIM59, UniProt Q8IWR1, EC 2.3.2.27
  S-ubiquitinyl-[E2 ubiquitin-conjugating enzyme]-L-cysteine + [acceptor protein]-L-lysine = [E2 ubiquitin-conjugating enzyme]-L-cysteine + N(6)-ubiquitinyl-[acceptor protein]-L-lysine. PMID:30231667
  Location: Endoplasmic reticulum membrane; Single-pass membrane protein
  Function: E3 ubiquitin ligase involved in different processes such as development and immune response (PubMed:22588174, PubMed:30231667). Serves as a negative regulator for innate immune signaling pathways by suppressing RLR-induced activation of IRF3/7 and NF-kappa-B via interaction with adapter ECSIT (PubMed:22588174). Regulates autophagy through modulating both the transcription and the ubiquitination of BECN1 (PubMed:30231667). On the one hand, regulates the transcription of BECN1 through negatively modulating the NF-kappa-B pathway. On the other hand, regulates TRAF6-mediated 'Lys-63'-linked ubiquitination of BECN1, thus affecting the formation of the BECN1-PIK3C3 complex. In addition, mediates 'Lys-48'-linked ubiquitination of TRAF6 and thereby promotes TRAF6 proteasomal degradation (PubMed:30231667). Also acts as a critical regulator for early embryo development from blastocyst stage to gastrula through modulating F-actin assembly and WASH1 'Lys-63'-linked ubiquitination (By similarity).
Member: Tripartite motif-containing protein 6, gene TRIM6, UniProt Q9C030, EC 2.3.2.27
  S-ubiquitinyl-[E2 ubiquitin-conjugating enzyme]-L-cysteine + [acceptor protein]-L-lysine = [E2 ubiquitin-conjugating enzyme]-L-cysteine + N(6)-ubiquitinyl-[acceptor protein]-L-lysine.
  Location: Cytoplasm
  Function: E3 ubiquitin ligase that plays a crucial role in the activation of the IKBKE-dependent branch of the type I interferon signaling pathway (PubMed:24882218, PubMed:31694946). In concert with the ubiquitin-conjugating E2 enzyme UBE2K, synthesizes unanchored 'Lys-48'-linked polyubiquitin chains that promote the oligomerization and autophosphorylation of IKBKE leading to stimulation of an antiviral response (PubMed:24882218). Also ubiquitinates MYC and inhibits its transcription activation activity, maintaining the pluripotency of embryonic stem cells (By similarity). Promotes the association of unanchored 'Lys-48'-polyubiquitin chains with DHX16 leading to enhanced RIGI-mediated innate antiviral immune response (PubMed:35263596).
  Function: (Microbial infection) Ubiquitinates ebolavirus protein VP35 leading to enhanced viral transcriptase activity.
  Evidence for the pathway: by similarity
Member: E3 ubiquitin-protein ligase TRIM62, gene TRIM62, UniProt Q9BVG3, EC 2.3.2.27
  S-ubiquitinyl-[E2 ubiquitin-conjugating enzyme]-L-cysteine + [acceptor protein]-L-lysine = [E2 ubiquitin-conjugating enzyme]-L-cysteine + N(6)-ubiquitinyl-[acceptor protein]-L-lysine. PMID:23402750, PMID:26488816
  Location: Cytoplasm
  Evidence for the pathway: experimental (PMID:23402750, PMID:26488816)
Member: E3 ubiquitin-protein ligase TRIM63, gene TRIM63, UniProt Q969Q1, EC 2.3.2.27
  S-ubiquitinyl-[E2 ubiquitin-conjugating enzyme]-L-cysteine + [acceptor protein]-L-lysine = [E2 ubiquitin-conjugating enzyme]-L-cysteine + N(6)-ubiquitinyl-[acceptor protein]-L-lysine.
  Location: Cytoplasm. Nucleus. Cytoplasm, myofibril, sarcomere, M line. Cytoplasm, myofibril, sarcomere, Z line
  Function: E3 ubiquitin ligase. Mediates the ubiquitination and subsequent proteasomal degradation of CKM, GMEB1 and HIBADH. Regulates the proteasomal degradation of muscle proteins under amino acid starvation, where muscle protein is catabolized to provide other organs with amino acids. Inhibits de novo skeletal muscle protein synthesis under amino acid starvation. Regulates proteasomal degradation of cardiac troponin I/TNNI3 and probably of other sarcomeric-associated proteins. May play a role in striated muscle atrophy and hypertrophy by regulating an anti-hypertrophic PKC-mediated signaling pathway. May regulate the organization of myofibrils through TTN in muscle cells.

Pathway: protein ubiquitination (protein modification) in Homo sapiens (Human). (part 11 of 13)
